Relations of Homo sapiens FGFR1 in INOH, through Pathway Commons
These relations were computed from reaction records, so a cited paper may support only one of the underlying steps. Where INOH names a whole class, such as kinases, every member is listed, tested or not.

FGFR1 changes the state of AKT1 [PMID 1374684, 1381348, 2466336, 2833705, 7543144, 7624799 and 118 more]; AKT2 [PMID 1374684, 1381348, 2466336, 2833705, 7543144, 7624799 and 123 more]; AKT3 [PMID 1374684, 1381348, 2466336, 2833705, 7543144, 7624799 and 118 more].
FGFR1 controls phosphorylation of AKT1 [PMID 15996891, 16303314]; AKT2 [PMID 15996891, 16303314]; AKT3 [PMID 15996891, 16303314].